MNXR139564: R07831

Reaction: dihydrophloroglucinol + H2O = (S)-3-hydroxy-5-oxohexanoate
Mass and charge balanced.
Compounds:
- dihydrophloroglucinol (MNXM3013; chebi:77638), C6H7O3, charge -1, SMILES O=C1C=C([O-])CC(O)C1
- H2O (WATER; mnx:WATER), H2O, charge 0, SMILES [H]O[H]
- (S)-3-hydroxy-5-oxohexanoate (MNXM5523; chebi:231733), C6H9O4, charge -1, SMILES CC(=O)C[C@H](O)CC(=O)[O-]
EC numbers: 3.7.1; 3.7.1.-

The same reaction in each source database:
- KEGG R07831: Dihydrophloroglucinol + H2O <=> 3-Hydroxy-5-oxohexanoate
- MetaCyc R6-RXN: dihydrophloroglucinol + H2O => 3-hydroxy-5-oxohexanoate + H+
- Rhea 80827: dihydrophloroglucinol + H2O = (S)-3-hydroxy-5-oxohexanoate
- ModelSEED rxn07622 (R07831): H2O + Dihydrophloroglucinol = 3-Hydroxy-5-oxohexanoate
